Target: GTF2H2
Organism: Homo sapiens
Identifier: Q13888
Protein name: General transcription factor IIH subunit 2

Regulation collected from pathway and interaction resources:
1. GTF2H3 (General transcription factor IIH subunit 3) activates GTF2H2 [BioGRID, DIP, HINT, NetPath, Wang; PMID 15790571, 8652557, 12080057, 21157430, 26340423, 27193682, 28902838, 28977422, 30860024, 31110295, 31253769, 33166411, 33707221, 33795473, 33902107, 33958484, 33961781, 36201575, 37076618, 37148879, 38127763, 10734072]
2. ERCC2 (General transcription and DNA repair factor IIH helicase subunit XPD) activates GTF2H2 [BioGRID, DIP, HINT, HPRD, IntAct, NetPath, SPIKE, Wang; PMID 12820975, 8652557, 19934020, 26340423, 27193682, 28902838, 30860024, 31110295, 31253769, 33166411, 33707221, 33795473, 33902107, 33958484, 36201575, 37076618, 37148879, 38127763, 9771713, 10734072, 16189514]
3. GTF2H1 (General transcription factor IIH subunit 1) activates GTF2H2 [DIP, HINT, HPRD, IntAct, Lit-BM-17, NetPath, Wang; PMID 8652557, 19934020, 26340423, 28977422, 30860024, 31110295, 33166411, 33707221, 33795473, 33902107, 33958484, 33961781, 36201575, 37076618, 37148879, 38127763, 9130708, 21988832, 11062469, 8194529, 10734072]
4. ERCC3 (General transcription and DNA repair factor IIH helicase/translocase subunit XPB) activates GTF2H2 [DIP, HINT, HPRD, NetPath, SPIKE, Wang; PMID 8652557, 19934020, 26340423, 28902838, 28977422, 30860024, 31110295, 31253769, 33166411, 33902107, 33958484, 33961781, 36201575, 37076618, 37148879, 9118947, 10734072, 16189514]
5. GTF2H4 (General transcription factor IIH subunit 4) activates GTF2H2 [HINT, NetPath, Wang; PMID 19172752, 19934020, 26340423, 28977422, 31110295, 33961781, 10734072]
6. CDK7 (Cyclin-dependent kinase 7) acts on GTF2H2 [HINT, HPRD, NetPath, PhosphoPoint; PMID 19934020, 28977422, 29568061, 9130708, 10734072]
7. ERCC5 (DNA excision repair protein ERCC-5) activates GTF2H2 [DIP, HINT, Wang; PMID 8652557, 33961781]
8. Signalling regulators without a cited paper, each activates GTF2H2: CTDP1, DDB2, XPA [Wang]
9. Signalling regulators without a cited paper, each inhibits GTF2H2: MAX, MYC [Wang]
10. E2F4 (Transcription factor E2F4) regulates transcription of GTF2H2 [HTRIdb; PMID 17531812]
11. MYC (Myc proto-oncogene protein) represses transcription of GTF2H2 [DoRothEA-A, HTRI, HTRIdb, RegNetwork, TFactS, TRED, DoRothEA confidence A; PMID 12747840]
12. Binding partners, no direction known: CCNH [HINT, Lit-BM-17, NetPath; PMID 19934020, 33707221, 11062469, 26340423, 10734072]; ERCC8 [DIP, HPRD, SPIKE; PMID 7664335]; GTF2E1 [HINT, Wang; PMID 25492609, 31110295]; GTF2H5 [DIP, HINT, HPRD, IntAct; PMID 16669699, 19172752, 26496610, 33961781, 15220921]; MNAT1 [HINT, NetPath; PMID 26340423, 33961781, 10734072]

Intercellular roles and location: intracellular
NetPath pathways: Androgen receptor (AR)